# Poly(ADP-ribose) polymerases
Organism: Homo sapiens
Source: HGNC, mainclass

Members (17):
- PARP1, PARP10, PARP11, PARP12, PARP14, PARP15, PARP16, PARP2, PARP3, PARP4, PARP6, PARP8, PARP9, TIPARP, TNKS, TNKS2, ZC3HAV1